nonivamide
Homo sapiens, Comparative Toxicogenomics Database, MeSH C040937

Nonivamide results in increased expression of mRNA:
- ATF3, CCNG2, DDIT3, GADD45A, HSPA5 (PMID 17332266)

Nonivamide results in decreased expression of protein:
- CCND1, CDKN1A (PMID 37989449)

Nonivamide results in decreased expression of mRNA:
- CCND1 (PMID 17332266)

Nonivamide results in increased expression of protein:
- DDIT3 (PMID 17332266)

Nonivamide results in increased phosphorylation of protein:
- EIF2A (PMID 17332266)

Nonivamide results in increased activity of protein:
- TRPV1 (PMID 21343315)

Interactions in context:
- [nonivamide binds to and results in increased activity of TRPV1 protein] which results in increased expression of ATF3 mRNA (PMID 17332266)
- [nonivamide binds to and results in increased activity of CCND1 protein] which results in decreased expression of CCND1 mRNA (PMID 17332266, 17332266)
- [nonivamide binds to and results in increased activity of TRPV1 protein] which results in increased expression of CCNG2 mRNA (PMID 17332266)
- DDIT3 protein results in decreased susceptibility to nonivamide (PMID 17332266)
- [nonivamide binds to and results in increased activity of TRPV1 protein] which results in increased expression of DDIT3 mRNA (PMID 17332266)
- EIF2A protein results in decreased susceptibility to nonivamide (PMID 17332266)
- [nonivamide binds to and results in increased activity of TRPV1 protein] which results in increased expression of EIF2A protein (PMID 17332266)
- [nonivamide binds to and results in increased activity of TRPV1 protein] which results in increased phosphorylation of EIF2A protein (PMID 17332266)
- salubrinal inhibits the reaction [EIF2A protein results in decreased susceptibility to nonivamide] (PMID 17332266)
- [nonivamide binds to and results in increased activity of TRPV1 protein] which results in increased expression of GADD45A mRNA (PMID 17332266)
- [nonivamide binds to and results in increased activity of TRPV1 protein] which results in increased expression of HSPA5 mRNA (PMID 17332266)
- nonivamide inhibits the reaction [TNF protein affects the localization of RELA protein modified form] (PMID 36847817)
- nonivamide inhibits the reaction [Smoke results in increased expression of TRPA1 mRNA] (PMID 36847817)
- nonivamide binds to and results in increased activity of TRPV1 protein (PMID 17332266)
- [nonivamide binds to and results in increased activity of TRPV1 protein] which results in increased abundance of Calcium (PMID 17332266)
- TRPV1 protein results in increased susceptibility to nonivamide (PMID 21343315)

Effects on cell and tissue processes:
- nonivamide results in increased negative regulation of cell population proliferation, in Epithelium, Corneal, Epithelial Cells, Cell Line (PMID 37989449)
- nonivamide results in increased negative regulation of mitochondrial membrane potential, in Epithelium, Corneal, Epithelial Cells, Cell Line (PMID 37989449)
- 1,2-bis(2-aminophenoxy)ethane-N,N,N',N'-tetraacetic acid inhibits the reaction [nonivamide results in increased positive regulation of calcium-mediated signaling], in Epithelium, Corneal, Epithelial Cells, Cell Line (PMID 37989449)
- [nonivamide results in increased activity of TRPV1 protein] which results in increased positive regulation of calcium-mediated signaling, in Epithelium, Corneal, Epithelial Cells, Cell Line (PMID 37989449)
- nonivamide results in increased positive regulation of calcium-mediated signaling, in Epithelium, Corneal, Epithelial Cells, Cell Line (PMID 37989449)
- nonivamide results in increased positive regulation of reactive oxygen species biosynthetic process, in Epithelium, Corneal, Epithelial Cells, Cell Line (PMID 37989449)
- nonivamide affects regulation of cell cycle, in Epithelium, Corneal, Epithelial Cells, Cell Line (PMID 37989449)
